8-amino-7-oxononanoate biosynthesis III (PWY-6578)

Organism: Pseudomonas aeruginosa PAO1
Source: PAMDB

Proteins:
pimeloyl-CoA synthetase (pauA, PA1017); 8-amino-7-oxononanoate synthase (bioF, PA0501)

Metabolites:
L-alanine; H+; CO2; 8-amino-7-oxononanoate; ATP; pimelate; coenzyme+A; pimeloyl-CoA; diphosphate; AMP

Reactions of these enzymes among the pathway's metabolites:
1. pimelate + ATP + coenzyme A => pimeloyl-CoA + AMP + diphosphate; enzyme: pimeloyl-CoA synthetase (pauA)
2. pimeloyl-CoA + L-alanine + H+ => CO2 + 8-amino-7-oxononanoate + coenzyme A; enzyme: 8-amino-7-oxononanoate synthase (bioF)